MNXR199259: long-chain-acyl-[acyl-carrier protein]:NAD+ oxidoreductase

Reaction: NADH (MNXM10) + Long-chain trans-2-enoyl-[acyl-carrier protein] (MNXM1562559) = Long-chain acyl-[acyl-carrier protein] (MNXM730374) + NAD(+) (MNXM8)
Not balanced or not checked.
Compounds:
- NADH (MNXM10; chebi:57945), C21H27N7O14P2, charge -2, SMILES NC(=O)C1=CN([C@@H]2O[C@H](COP(=O)([O-])OP(=O)([O-])OC[C@H]3O[C@@H](N4C=NC5=C4N=CN=C5N)[C@H](O)[C@@H]3O)[C@@H](O)[C@H]2O)C=CC1
- Long-chain trans-2-enoyl-[acyl-carrier protein] (MNXM1562559; keggC:C22860), C5H6OS*2, charge 0, SMILES [*]CC/C=C/C(=O)S[*]
- Long-chain acyl-[acyl-carrier protein] (MNXM730374; keggC:C20683), C3H4OS*2, charge 0, SMILES [*]CCC(=O)S[*]
- NAD(+) (MNXM8; chebi:57540), C21H26N7O14P2, charge -1, SMILES NC(=O)C1=CC=C[N+]([C@@H]2O[C@H](COP(=O)([O-])OP(=O)([O-])OC[C@H]3O[C@@H](N4C=NC5=C4N=CN=C5N)[C@H](O)[C@@H]3O)[C@@H](O)[C@H]2O)=C1
EC numbers: 1.3.1.118 (meromycolic acid enoyl-[acyl-carrier-protein] reductase)

The same reaction in each source database:
- KEGG R13261 (long-chain-acyl-[acyl-carrier protein]:NAD+ oxidoreductase): Long-chain acyl-[acyl-carrier protein] + NAD+ <=> Long-chain trans-2-enoyl-[acyl-carrier protein] + NADH + H+
